Pyrroloquinoline quinone biosynthesis in Pseudomonas syringae pv. syringae (strain B728a)

Class: Cofactor biosynthesis

Member: Coenzyme PQQ synthesis protein A, gene pqqA (Psyr_4670), UniProt Q4ZMC5
  Function: Required for coenzyme pyrroloquinoline quinone (PQQ) biosynthesis. PQQ is probably formed by cross-linking a specific glutamate to a specific tyrosine residue and excising these residues from the peptide.
  Evidence for the pathway: by sequence model
Member: Coenzyme PQQ synthesis protein B, gene pqqB (Psyr_4671), UniProt Q4ZMC4
  Function: May be involved in the transport of PQQ or its precursor to the periplasm.
  Evidence for the pathway: by sequence model
Member: Pyrroloquinoline-quinone synthase, gene pqqC (Psyr_4672), UniProt Q4ZMC3, EC 1.3.3.11
  6-(2-amino-2-carboxyethyl)-7,8-dioxo-1,2,3,4,7,8-hexahydroquinoline-2,4-dicarboxylate + 3 O2 = pyrroloquinoline quinone + 2 H2O2 + 2 H2O + H(+) [RHEA:10692]
  Evidence for the pathway: by sequence model
Member: PqqA binding protein, gene pqqD (Psyr_4673), UniProt Q4ZMC2
  Function: Functions as a PqqA binding protein and presents PqqA to PqqE, in the pyrroloquinoline quinone (PQQ) biosynthetic pathway.
  Evidence for the pathway: by sequence model
Member: PqqA peptide cyclase, gene pqqE (Psyr_4674), UniProt Q4ZMC1, EC 1.21.98.4
  [PQQ precursor protein] + S-adenosyl-L-methionine = E-Y cross-linked-[PQQ precursor protein] + 5'-deoxyadenosine + L-methionine + H(+) [RHEA:56836]
  Cofactors: [4Fe-4S] cluster
  Function: Catalyzes the cross-linking of a glutamate residue and a tyrosine residue in the PqqA protein as part of the biosynthesis of pyrroloquinoline quinone (PQQ).
  Evidence for the pathway: by sequence model
